MNXR134957: trans-Octodec-2-enoyl-ACP hydro-lyase

Reaction: 3-Hydroxyoctodecanoyl-ACP (MNXM10035) = trans-Octodec-2-enoyl-ACP (MNXM9168) + H2O (WATER)
Not balanced or not checked.
Compounds:
- 3-Hydroxyoctodecanoyl-ACP (MNXM10035; seedM:cpd11571)
- trans-Octodec-2-enoyl-ACP (MNXM9168; seedM:cpd11572)
- H2O (WATER; mnx:WATER), H2O, charge 0, SMILES [H]O[H]
EC numbers: 4.2.1.0

The same reaction in each source database:
- ModelSEED rxn05462 (trans-Octodec-2-enoyl-ACP hydro-lyase): 3-Hydroxyoctodecanoyl-ACP = H2O + trans-Octodec-2-enoyl-ACP
